EC 4.4.1.14: 1-aminocyclopropane-1-carboxylate synthase

Other names: 1-aminocyclopropane-1-carboxylic acid synthase; ACC synthase; aminocyclopropanecarboxylate synthase; S-adenosyl-L-methionine methylthioadenosine-lyase
Class: Lyases (EC 4.-.-.-) > Carbon-sulfur lyases (EC 4.4.-.-) > Carbon-sulfur lyases (EC 4.4.1.-)
Reaction catalysed:
- S-adenosyl-L-methionine = 1-aminocyclopropane-1-carboxylate + S-methyl-5'-thioadenosine + H(+)
Rhea reactions: S-adenosyl-L-methionine = 1-aminocyclopropane-1-carboxylate + S-methyl-5'-thioadenosine + H(+) (RHEA:21744)
Comments:
- Catalyzes an alpha,gamma-elimination.
Cofactors recorded on its proteins: pyridoxal 5'-phosphate (28)
Pathways recorded on its proteins:
- Alkene biosynthesis; ethylene biosynthesis via S-adenosyl-L-methionine; ethylene from S-adenosyl-L-methionine (28)

Swiss-Prot proteins (28 in 12 organisms):
- Arabidopsis thaliana (Mouse-ear cress): ACS11 (Q9S9U6), ACS2 (Q06402), ACS4 (Q43309), ACS5 (Q37001), ACS6 (Q9SAR0), ACS7 (Q9STR4), ACS8 (Q9T065), ACS9 (Q9M2Y8)
- Cucurbita maxima (Pumpkin) (Winter squash): ACS1 (P23599), ACS2 (Q00257)
- Cucurbita pepo (Vegetable marrow) (Summer squash): ACC1A (P23279), ACS2 (Q00379)
- Dianthus caryophyllus (Carnation) (Clove pink): ACS2 (P27486)
- Glycine max (Soybean) (Glycine hispida): ACS1 (P31531)
- Malus domestica (Apple) (Pyrus malus): ACS-1 (P37821)
- Nicotiana tabacum (Common tobacco): ACS1 (Q07262)
- Oryza sativa subsp. indica (Rice): ACC1 (A2XLL2)
- Oryza sativa subsp. japonica (Rice): ACS1 (Q10DK7), ACS2 (Q7XQ85), ACS3 (A0A0P0WIY3), ACS4 (Q5W6F9), ACS5 (A0A0P0UZP7), ACS6 (Q9SNN8)
- Prunus mume (Japanese apricot) (Armeniaca mume): ACS1 (Q9MB95)
- Solanum lycopersicum (Tomato) (Lycopersicon esculentum): ACS2 (P18485), ACS3 (Q42881), ACS4 (P29535)
- Vigna radiata var. radiata (Mung bean) (Phaseolus aureus): ACS5 (Q01912)
